TH1 cell immune response by Treg cells and CAM
Regulatory T Cells, a Potent Immunoregulatory Target for CAM Researchers: Modulating Allergic and Infectious Disease Pathology (II). Aristo Vojdani, et al. Evid Based Complement Alternat Med. 2006 Jun;3(2):209-215. PMC1475941, F1

Modulation of TH1 cell immune response by Treg cells and CAM. Sites of action throughout the TH1 cell-mediated inflammatory pathway. A, Brazilian green propolis; B, Ganoderma lucidum; C, P. linteus; D, Piper methysticum; E, Allium sativum; F, (−)-epigallocatechin gallate; G, KRN7000; H, probiotics; I, Staphylococcal superantigen B; J, Ergosterol peroxide.

Automatic matches of the figure's words to Homo sapiens gene names (unchecked): CTLA4, TGFB2, KRIT1, TNF, APC, TGFB1, IL2, IL10, TGFB3
